Type: synthetic organic

Targets:
- C-terminal Src kinase [CSK] (inhibitor, inhibition; pIC50 6.3; human; PMID 12534346)
- epidermal growth factor receptor [EGFR] (inhibitor, inhibition; pIC50 6.6; human; PMID 8557675)
- FYN proto-oncogene, Src family tyrosine kinase [FYN] (inhibitor, inhibition; pIC50 8.2; human; PMID 8557675)
- LCK proto-oncogene, Src family tyrosine kinase [LCK] (inhibitor, inhibition; pIC50 8.3; human; PMID 8557675)
- mitogen-activated protein kinase 14 [MAPK14] (inhibitor, inhibition; pIC50 6.2; human; PMID 12534346)
- WNK lysine deficient protein kinase 1 [WNK1] (inhibitor, inhibition; pKi 4.9; human; PMID 19739668)

Ligand: PP1